Left side:
- (6R)-5,10-methylene-5,6,7,8-tetrahydrofolate [(6R)-5,10-methylenetetrahydrofolate(2−)]: CHEBI:15636; formula C20H21N7O6, charge -2; SMILES Nc1nc2c(c(=O)[nH]1)N1CN(c3ccc(C(=O)N[C@@H](CCC(=O)[O-])C(=O)[O-])cc3)C[C@H]1CN2
- UMP [uridine 5'-monophosphate(2−)]: CHEBI:57865; formula C9H11N2O9P, charge -2; SMILES O=c1ccn([C@@H]2O[C@H](COP(=O)([O-])[O-])[C@@H](O)[C@H]2O)c(=O)[nH]1
- NADPH [NADPH(4−)]: CHEBI:57783; formula C21H26N7O17P3, charge -4; SMILES NC(=O)C1=CN([C@@H]2O[C@H](COP(=O)([O-])OP(=O)([O-])OC[C@H]3O[C@@H](n4cnc5c(N)ncnc54)[C@H](OP(=O)([O-])[O-])[C@@H]3O)[C@@H](O)[C@H]2O)C=CC1
- H(+) [hydron]: CHEBI:15378; formula H, charge 1; SMILES [H+]
Right side:
- 5-methyl-UMP [TMP(2−)]: CHEBI:142797; formula C10H13N2O9P, charge -2; SMILES Cc1cn([C@@H]2O[C@H](COP(=O)([O-])[O-])[C@@H](O)[C@H]2O)c(=O)[nH]c1=O
- (6S)-5,6,7,8-tetrahydrofolate [(6S)-5,6,7,8-tetrahydrofolate(2−)]: CHEBI:57453; formula C19H21N7O6, charge -2; SMILES Nc1nc2c(c(=O)[nH]1)N[C@@H](CNc1ccc(C(=O)N[C@@H](CCC(=O)[O-])C(=O)[O-])cc1)CN2
- NADP(+) [NADP(3−)]: CHEBI:58349; formula C21H25N7O17P3, charge -3; SMILES NC(=O)c1ccc[n+]([C@@H]2O[C@H](COP(=O)([O-])OP(=O)([O-])OC[C@H]3O[C@@H](n4cnc5c(N)ncnc54)[C@H](OP(=O)([O-])[O-])[C@@H]3O)[C@@H](O)[C@H]2O)c1
Reaction SMILES (left to right): [H][C@]12CNC3=C(C(=O)NC(N)=N3)N1CN(C1=CC=C(C(=O)N[C@@H](CCC(=O)[O-])C(=O)[O-])C=C1)C2.O=C1C=CN([C@@H]2O[C@H](COP(=O)([O-])[O-])[C@@H](O)[C@H]2O)C(=O)N1.NC(=O)C1=CN([C@@H]2O[C@H](COP(=O)([O-])OP(=O)([O-])OC[C@H]3O[C@@H](N4C=NC5=C4N=CN=C5N)[C@H](OP(=O)([O-])[O-])[C@@H]3O)[C@@H](O)[C@H]2O)C=CC1.[H+]>>CC1=CN([C@@H]2O[C@H](COP(=O)([O-])[O-])[C@@H](O)[C@H]2O)C(=O)NC1=O.NC1=NC2=C(N[C@@H](CNC3=CC=C(C(=O)N[C@@H](CCC(=O)[O-])C(=O)[O-])C=C3)CN2)C(=O)N1.NC(=O)C1=CC=C[N+]([C@@H]2O[C@H](COP(=O)([O-])OP(=O)([O-])OC[C@H]3O[C@@H](N4C=NC5=C4N=CN=C5N)[C@H](OP(=O)([O-])[O-])[C@@H]3O)[C@@H](O)[C@H]2O)=C1
Status: approved, chemically balanced.

Literature: PMID:27412636

These participants make up RHEA:64884: (6R)-5,10-methylene-5,6,7,8-tetrahydrofolate + UMP + NADPH + H(+) = 5-methyl-UMP + (6S)-5,6,7,8-tetrahydrofolate + NADP(+)
